# CKLF like MARVEL transmembrane domain containing
Organism: Homo sapiens
Source: HGNC, mainclass

Members (8):
CMTM1, CMTM2, CMTM3, CMTM4, CMTM5, CMTM6, CMTM7, CMTM8